C1a-C2a:*-*:C2c-C2y; C1b-C1x:O2b+*-*+C1z:C2b-C1y; C2b-C1y:*-C1z:C1b+C2c-C1x+C2y; C2b-C1z:*+*-C1x+C1y:C1b+C2c-C1x+C1c; C2c-C1c:*-*:C1a+C1a+C2b-C1a+C1a+C1z
KEGG reaction class RC02763 (atom-type changes at the reaction centre, the different atoms and the matched atoms)

Substrate-product pairs:
  Geranyl diphosphate / (+)-Sabinene
  Geranyl diphosphate / (-)-Sabinene

Reactions:
  Geranyl diphosphate <=> (+)-Sabinene + Diphosphate (R09966)
  Geranyl diphosphate <=> (-)-Sabinene + Diphosphate (R09965)
